EC 1.1.1.64: testosterone 17beta-dehydrogenase (NADP+) (BRENDA) (part 1 of 4)
Reaction: testosterone + NADP+ = androstenedione + NADPH + H+
Class: Oxidoreductases > Acting on the CH-OH group of donors > With NAD+ or NADP+ as acceptor
Synonyms: 17-ketoreductase, 17beta-HSD, 17beta-HSD 3, 17beta-HSD type 3, 17beta-HSD type 5, 17beta-HSD-3, 17beta-HSD1, 17beta-HSD3, 17beta-HSD4, 17beta-HSD5, 17beta-hydroxysteroid dehydrogenase, 17beta-hydroxysteroid dehydrogenase 3, 17beta-hydroxysteroid dehydrogenase type 3, 17beta-hydroxysteroid dehydrogenase type 5, 17beta-hydroxysteroid dehydrogenases type 3, 17betaHSD3, 3beta-hydroxysteroid dehydrogenase type 3, AKR1C3, HSD17B3, More, NADP-dependent testosterone-17beta-oxidoreductase, type 3 17beta-HSD, type 3 17beta-hydroxysteroid dehydrogenase, type 5 17beta-hydroxysteroid dehydrogenase, type 5 beta-hydroxysteroid dehydrogenase
BRENDA pathways: androgen and estrogen metabolism
KEGG pathways: Microbial metabolism in diverse environments; Steroid hormone biosynthesis
MetaCyc pathways: 11-oxyandrogens biosynthesis; androgen biosynthesis; backdoor pathway of androgen biosynthesis; estradiol biosynthesis I (via estrone); testosterone and androsterone degradation to androstendione (aerobic)

Protein:
- Mus musculus, Cavia porcellus, Homo sapiens, Oryctolagus cuniculus, Ovis aries, Rattus norvegicus, Sus scrofa, Canis lupus familiaris, Danio rerio [Hara 1987, Villee 1960, Andersson 1996, Baker 1995, Geissler 1994, Inano 1986, Hara 1985, Inano 1980, Kageura 1977, Inano 1975, Tamaoki 1975, Inano 1974, Oshima 1973, Endahl 1960, Khan 2004, McKeever 2002, Poirier 2003, le Lain 2002, Lota 2006, Tchedam Ngatcha 2005, Mindnich 2005, Brozic 2006, Hu 2009, Day 2009, Nakamura 2009]
- further papers [Harada 2012b, Yuan 2012, Miller 2012, Djigoue 2013, Djigoue 2015, Yazawa 2020]
- isozymes 17beta-HSD4 and 17beta-HSD1; Homo sapiens [Moeller 2006]
- AKR1C3 (P42330); Homo sapiens [Jackson 2012, Adeniji 2011, Chen 2012, Sinreih 2012, Matsunaga 2013, Heinrich 2013, Gazvoda 2013, Zakharov 2010, Brozic 2012, Byrns 2012, Amano 2015, Skarydova 2014]
- Hsd17b3 (O54939); Rattus norvegicus, Rattus norvegicus Sprague-Dawley [Parthasarathy 2008, Latif 2011, Roy 2015]
- HSD17B3 (P37058); Homo sapiens [Harada 2012a, Maltais 2011, Harada 2012b, Yuan 2012, Legeza 2013, Roy 2015, Cheng 2020, Ning 2017]

Reaction and mechanism:
- testosterone + NADP+ = androstenedione + NADPH + H+ (4-pro-R-hydrogen atom of NADPH is transferred to the alpha-face of the steroid molecule); Mus musculus [Hara 1987]
- testosterone + NADP+ = androstenedione + NADPH + H+ (4-pro-S-hydrogen atom of NADPH is transferred to the alpha-face of the steroid molecule); Sus scrofa [Inano 1986]

Natural substrates and products:
- 17beta-estradiol + NADP+ <=> estrone + NADPH; Mus musculus, Cavia porcellus, Homo sapiens, Rattus norvegicus, Sus scrofa, Oryctolagus cuniculus, Ovis aries [Hara 1987, Villee 1960, Andersson 1996, Baker 1995, Geissler 1994, Inano 1986, Hara 1985, Inano 1980, Kageura 1977, Inano 1975, Tamaoki 1975, Inano 1974, Oshima 1973, Endahl 1960]
- 5beta-androstane-3alpha,17beta-diol + NADP+ <=> 5beta-androstane-3alpha-ol-17-one + NADPH + H+; Mus musculus [Hara 1987]
- androst-4-ene-3,17-dione + NADPH -> testosterone + NADP+ (convertion of the weak androgen androstendione into the potent androgen testosterone); Homo sapiens [Brozic 2006]
- androst-4-ene-3,17-dione + NADPH -> testosterone + NADP+ (the enzyme plays a central role in the development of the male phenotype. Mutations that inactivate the enzyme give rise to a rare form of male pseudohermaphroditism, referred to as 17beta-HSD-3 deficiency); Homo sapiens [McKeever 2002]
- androstenedione + NADPH + H+ -> testosterone + NADP+; Rattus norvegicus, Homo sapiens [Lota 2006, Cheng 2020, Yazawa 2020, Ning 2017]
- androstenedione + NADPH + H+ -> testosterone + NADP+ (the enzyme is involved in biosynthesis of testosterone); Homo sapiens [Tchedam Ngatcha 2005]
- androstenedione + NADPH + H+ -> testosterone + NADP+ (the two reactions 11beta-HSD1-dehydrogenase, EC 1.1.1.146, and 17beta-HSD3, EC 1.1.1.64, which utilize NADPH are competing for NADPH from the same cofactor pool. 11beta-HSD1-dehydrogenase serves as a NADPH-regenerating system that is tightly coupled in regulating 17beta-HSD3 reaction synthesizing testosterone. A cycle can exist whereby the NADPH produced by 11beta-HSD1 dehydrogenase can drive the reductase activity of 17beta-HSD3 and the NADP+ produced by 17beta-HSD3 and other enzymes involved in testosterone biosynthesis can drive the dehydrogenase activity of 11beta-HSD1; product: i.e. 4-androsten-17beta-ol-3-one); Rattus norvegicus [Latif 2011]
- testosterone + NAD+ <=> androst-4-ene-3,17-dione + NADH + H+ (NADP+ is preferred); Sus scrofa [Inano 1986]
- testosterone + NADP+ -> androstenedione + NADPH + H+; Rattus norvegicus, Homo sapiens, Rattus norvegicus Sprague-Dawley [Roy 2015]
- testosterone + NADP+ <=> androst-4-ene-3,17-dione + NADPH + H+; Mus musculus, Cavia porcellus, Homo sapiens, Rattus norvegicus, Sus scrofa, Oryctolagus cuniculus, Ovis aries [Hara 1987, Villee 1960, Andersson 1996, Inano 1986, Hara 1985, Inano 1980, Kageura 1977, Inano 1975, Tamaoki 1975, Inano 1974, Oshima 1973, Endahl 1960]
- testosterone + NADP+ <=> androst-4-ene-3,17-dione + NADPH + H+ (17beta-hydroxysterod dehydrogenase 3, reduction of androst-4-ene-3,17-dione is preferred); Homo sapiens [Baker 1995, Geissler 1994]
- testosterone + NADP+ <=> androstenedione + NADPH + H+; Homo sapiens, Rattus norvegicus [Amano 2015, Djigoue 2013, Djigoue 2015, Skarydova 2014]

Substrates and products:
- human 17beta-hydroxysteroid dehydrogenases are multifunctional enzymes, isozyme 17beta-HSD4 also performs beta-oxidation of branched fatty acids, like pristanic acid, and in bile acid synthesis, e.g. of di- and trihydroxycholestanoic acids, overview; Homo sapiens [Moeller 2006]
- (S)-alpha-tetralol + NADP+ -> alpha-tetralone + NADPH + H+; Homo sapiens [Brozic 2012]
- (S)-tetralol + NADP+ -> ? + NADPH; Homo sapiens [Adeniji 2011]
- 1,2,3,4-tetrahydro-1-naphthol + NADP+ <=> 1,2,3,4-tetrahydro-1-naphthone + NADPH (isoenzymes 1 and 2); Cavia porcellus [Hara 1985]
- 1-acenaphthenol + NADP+ <=> 1-acenaphthenone + NADPH (isoenzymes 1 and 2); Cavia porcellus [Hara 1985]
- 11-hydroxy-androstenedione + NADPH -> 11beta-hydroxy-testosterone; Homo sapiens, Danio rerio [Mindnich 2005]
- 11-ketoandrostenedione + NADPH -> 11-ketotestosterone + NADP+; Homo sapiens, Danio rerio [Mindnich 2005]
- 17beta-estradiol + NADP+ <=> estrone + NADPH; Homo sapiens [Skarydova 2014]
- 19-nortestosterone + NADP+ <=> 19-norandrostenedione + NADPH (93% activity compared to testosterone oxidation); Cavia porcellus [Kageura 1977]
- 4-oxo-2-nonenal + NADPH + H+ -> 4-hydroxy-2-nonenal + NADP+; Homo sapiens [Matsunaga 2013]
- 5alpha-androstane-17beta-ol-3-one + NADP+ <=> 5alpha-androstane-3,17-dione + NADPH (30% activity compared to testosterone oxidation); Cavia porcellus [Kageura 1977]
- 5alpha-androstane-3alpha,17beta-diol + NADP+ <=> 5alpha-androstane-3alpha-ol-17-one + NADPH (63% activity compared to testosterone oxidation); Cavia porcellus [Kageura 1977]
- 5alpha-androstane-3alpha,17beta-diol + NADP+ <=> 5alpha-androstane-3alpha-ol-17-one + NADPH (93% activity compared to testosterone oxidation); Cavia porcellus [Kageura 1977]
- 5alpha-androstane-3beta,17beta-diol + NADP+ <=> 5alpha-androstane-3beta-ol-17-one + NADPH (134% activity compared to testosterone oxidation); Cavia porcellus [Kageura 1977]
- 5alpha-androstane-3beta,17beta-diol + NADP+ <=> 5alpha-androstane-3beta-ol-17-one + NADPH (25% activity compared to testosterone oxidation); Cavia porcellus [Kageura 1977]
- 5alpha-dihydrotestosterone + NADP+ <=> 5alpha-17-oxo-dihydrotestosterone + NADPH (isoenzymes 1 and 2); Cavia porcellus [Hara 1985]
- 5beta-androstane-17beta-ol + NADP+ <=> 5alpha-androstane-17-one + NADPH (117% activity compared to testosterone oxidation); Cavia porcellus [Kageura 1977]
- 5beta-androstane-17beta-ol-3-one + NADP+ <=> 5beta-androstane-3,17-dione + NADPH (330% activity compared to testosterone oxidation); Cavia porcellus [Kageura 1977]
- 5beta-androstane-3alpha,17beta-diol + NADP+ <=> 5beta-androstane-3alpha-ol-17-one + NADPH + H+ (1180% activity compared to testosterone oxidation); Cavia porcellus [Kageura 1977]
- 5beta-androstane-3beta,17beta-diol + NADP+ <=> 5alpha-androstane-3beta-ol-17-one + NADPH; Cavia porcellus [Kageura 1977]
- 5beta-dihydrotestosterone + NADP+ -> 5beta-17-oxo-dihydrotestosterone + NADPH; Cavia porcellus [Kageura 1977]
- 5beta-dihydrotestosterone + NADP+ <=> 5beta-17-oxo-dihydrotestosterone + NADPH (isoenzymes 1 and 2); Cavia porcellus [Hara 1985]
- 9,10-phenanthrenequinone + NADPH -> ?; Homo sapiens [Brozic 2006]
- androst-4-ene-3,17-dione + NADPH + H+ -> testosterone + NADP+; Homo sapiens [Day 2009]
- androst-4-ene-3,17-dione + NADPH -> testosterone + NADP+; Homo sapiens [McKeever 2002, Brozic 2006]
- androstanedione + NADPH -> dihydrotestosterone + NADP+; Homo sapiens [Mindnich 2005]
- androstenedione + NADPH + H+ -> testosterone + NADP+; Homo sapiens, Rattus norvegicus, Canis lupus familiaris [Poirier 2003, le Lain 2002, Tchedam Ngatcha 2005, Parthasarathy 2008]
- androstenedione + NADPH + H+ -> testosterone + NADP+ (17beta-HSD3); Homo sapiens, Rattus norvegicus [Hu 2009]
- androstenedione + NADPH + H+ -> testosterone + NADP+ (product: i.e. 4-androsten-17-ol-3-one); Rattus norvegicus [Latif 2011]
- androstenedione + NADPH + H+ <=> testosterone + NADP+; Homo sapiens, Danio rerio [Mindnich 2005]
- androstenedione + NADPH + H+ <=> testosterone + NADP+ (the equilibrium state is 92% testosterone to 8% androstenedione); Homo sapiens [Khan 2004]
- androsterone + NADPH + H+ -> androstane-3beta,17beta-diol + NADP+; Homo sapiens [Mindnich 2005]
- benzene dihydrodiol + NADP+ <=> o-benzoquinone + NADPH (isoenzymes 1 and 2); Cavia porcellus [Hara 1985]
- cyclohex-2-en-1-ol + NADP+ <=> cyclohex-2-en-1-one + NADPH (isoenzymes 1 and 2); Cavia porcellus [Hara 1985]
- dehydroepiandrosterone + NADPH -> androst-5-en-3beta,17beta-diol + NADP+; Homo sapiens, Danio rerio [Mindnich 2005]
- dehydroepiandrosterone + NADPH <=> androst-5-ene-3beta,17beta-diol + NADP+; Sus scrofa [Inano 1975]
- epiandrosterone + NADPH -> androstane-3beta,17beta-diol + NADP+; Homo sapiens, Danio rerio [Mindnich 2005]
- indan-1-ol + NADP+ <=> indan-1-one + NADPH (isoenzymes 1 and 2); Cavia porcellus [Hara 1985]
- pyridine-4-aldehyde + NADPH <=> pyridine-4-alcohol + NADP+ (isoenzymes 1 and 2); Cavia porcellus [Hara 1985]
- testosterone + NAD+ -> androst-4-ene-3,17-dione + NADH + H+; Sus scrofa [Inano 1975]
- testosterone + NAD+ => androstenedione + NADH (NAD+ shows 20% of the activity with NADP+); Homo sapiens [Mindnich 2005]
- testosterone + NAD+ => androstenedione + NADH (NAD+ shows ess than 10% of the activity with NADP+); Danio rerio [Mindnich 2005]
- testosterone + NADP+ <=> androst-4-ene-3,17-dione + NADPH + H+ (17beta-hydroxysteroid dehydrogenase 3, reduction of androst-4-ene-3,17-dione is preferred); Homo sapiens [Baker 1995, Geissler 1994]
- testosterone + NADP+ <=> androst-4-ene-3,17-dione + NADPH + H+ (rate of oxidation is less than 30% of those for reduction); Sus scrofa [Inano 1974]

Cofactors:
- NAD+ (20% of the activity with NADP+, cosubstrate: testosterone); Homo sapiens [Mindnich 2005]
- NAD+ (isoenzyme 1, 40% of its NADP+ dependent activity, isoenzyme 2, less than 5% of its NADP+ dependent activity); Cavia porcellus [Hara 1985]
- NAD+ (less than 10% of the activity with NADP+, cosubstrate: testosterone); Danio rerio [Mindnich 2005]
- NAD+ (less than 30% activity compared to NADP+); Sus scrofa [Inano 1975]
- NADH; Rattus norvegicus [Parthasarathy 2008]
- NADP+; Mus musculus, Cavia porcellus, Homo sapiens, Rattus norvegicus, Sus scrofa, Oryctolagus cuniculus, Ovis aries, Canis lupus familiaris, Danio rerio [Hara 1987, Villee 1960, Andersson 1996, Baker 1995, Geissler 1994, Inano 1986, Hara 1985, Inano 1980, Kageura 1977, Inano 1975, Tamaoki 1975, Inano 1974, Oshima 1973, Endahl 1960, Khan 2004, Poirier 2003, Mindnich 2005, Amano 2015, Djigoue 2013, Djigoue 2015, Skarydova 2014, Roy 2015]
- NADPH; Homo sapiens, Rattus norvegicus, Canis lupus familiaris [Khan 2004, Poirier 2003, le Lain 2002, Lota 2006, Tchedam Ngatcha 2005, Brozic 2006, Hu 2009, Day 2009, Amano 2015, Djigoue 2013, Djigoue 2015, Skarydova 2014, Roy 2015, Yazawa 2020]
- NADPH (no activity with NADH); Homo sapiens, Danio rerio [McKeever 2002, Mindnich 2005]

Activators (+):
- testosterone (0.023 mM, 2.6fold increase in androstenedione reduction); Homo sapiens [Oshima 1973]

Inhibitors (-):
- activity of 17beta-HSD is significantly decreased in metyrapone-induced corticosterone-deficient rat Leydig cells compared to control, whereas simultaneous administration of corticosterone partially prevented this and maintained the activity at near normal levels; Rattus norvegicus [Parthasarathy 2008]
- crystal structures of complexes of 17beta-HSD5 with structurally diverse inhibitors derived from high-throughput inhibitor screening, overview. Analysis of interactions between 17beta-HSD5 and inhibitors at the atomic level which enable structure-based drug design for anti-CRPC therapy; Homo sapiens [Amano 2015]
- design, chemical synthesis and biological evaluation of 3-spiromorpholinone/3-spirocarbamate androsterone derivatives as inhibitors of 17beta-hydroxysteroid dehydrogenase type 3, structure-activity relationship study, overview; Homo sapiens [Djigoue 2015]
- nineteen isoquinoline alkaloids were examined for their ability to inhibit a recombinant AKR1C3 enzyme; Homo sapiens [Skarydova 2014]
- synthesis of 3-spiromorpholinone androsterone derivatives as inhibitors of 17beta-hydroxysteroid dehydrogenase type 3, overview; Rattus norvegicus [Djigoue 2013]
- (+)-gossypol; Homo sapiens, Rattus norvegicus [Hu 2009]
- (-)-gossypol; Homo sapiens, Rattus norvegicus [Hu 2009]
- (2,4-dihydroxyphenyl)-phenylmethanone; Homo sapiens [Ning 2017]
- (2E)-3-(4-bromophenyl)-2-[4-(methylsulfonyl)phenyl]prop-2-enoic acid (93.3% inhibition at 0.1 mM); Homo sapiens [Gazvoda 2013]
- (2E)-3-(4-ethylphenyl)-2-[4-(methylsulfonyl)phenyl]prop-2-enoic acid (89.1% inhibition at 0.1 mM); Homo sapiens [Gazvoda 2013]
- (2E)-3-(4-methylphenyl)-2-[4-(methylsulfonyl)phenyl]prop-2-enoic acid (92.7% inhibition at 0.1 mM); Homo sapiens [Gazvoda 2013]
- (2E)-3-[4-(methylsulfanyl)phenyl]-2-[4-(methylsulfonyl)phenyl]prop-2-enoic acid (93.5% inhibition at 0.1 mM); Homo sapiens [Gazvoda 2013]
- (3,6-dihydropyridin-1(2H)-yl)(1H-indol-2-yl)methanone (crystal structure analysis of enzyme-inhibitor complex); Homo sapiens [Amano 2015]
- (3alpha,5alpha)-3-([(2R,5S)-2,5-dimethyl-4-[2-(trifluoromethyl)benzene-1-sulfonyl]piperazin-1-yl]methyl)-3-hydroxyandrostan-17-one; Homo sapiens [Djigoue 2015]
- (3alpha,5alpha)-3-([(2R,5S)-2,5-dimethyl-4-[2-(trifluoromethyl)benzene-1-sulfonyl]piperazin-1-yl]methyl)-3-hydroxyandrostan-17-one (48.8-92.0% inhibition at 0.0001-0.001 mM); Rattus norvegicus [Djigoue 2013]
- (3alpha,5alpha)-3-[(2,5-dimethyl-4-{[2-(trifluoromethyl)phenyl]sulfonyl}piperazin-1-yl)methyl]-3-hydroxyandrostan-17-one (the inhibitor RM-532-105 seems to have difficulties in penetrating inside the testis and is concentrated in the testicular capsule. Therefore it is unable to inhibit the 17bets-HSD3 located inside the testis. At a higher concentration, RM-532-105 significantly decreases the level of testosterone and dihydrotestosterone in rat plasma, in vivo effects of the inhibitor in testis and plasma, detailed overview); Rattus norvegicus [Roy 2015]
- (3alpha,5alpha)-3-[[trans-2,5-dimethyl-4-[[2-(trifluoromethyl)-phenyl]sulfonyl]piperazin-1-yl]methyl]-3-hydroxyandrostan-17-one (strong inhibition of isoform 17beta-HSD3 overexpressed in HEK-293 cells); Homo sapiens [Maltais 2011]
- (3R,10S,13S)-3-(Adamantan-1-ylmethyl-butyl-amino)-3-hydroxy-10,13-dimethyl-hexadecahydro-cyclopenta[a]phenanthren-17-one (IC50: 80 nM); Homo sapiens [Poirier 2003]
- (3R,10S,13S)-3-[(2-Cyclopentyl-ethyl)-morpholin-4-yl-amino]-3-hydroxy-10,13-dimethyl-hexadecahydro-cyclopenta[a]phenanthren-17-one (IC50: 74 nM); Homo sapiens [Poirier 2003]
- (3R,5'R,10S,13S)-4',5'-dibenzyl-10,13-dimethyltetradecahydro-6'H-spiro[cyclopenta[a]phenanthrene-3,2'-[1,4]oxazinane]-6',17(2H)-dione (6.2-19.5% inhibition at 0.0001-0.001 mM); Rattus norvegicus [Djigoue 2013]
- (3R,5'R,10S,13S)-5'-benzyl-10,13-dimethyltetradecahydro-6'H-spiro[cyclopenta[a]phenanthrene-3,2'-[1,4]oxazinane]-6',17(2H)-dione (58.2-90.4% inhibition at 0.0001-0.001 mM); Rattus norvegicus [Djigoue 2013]
- (3R,5'S,10S,13S)-4',5'-dibenzyl-10,13-dimethyltetradecahydro-6'H-spiro[cyclopenta[a]phenanthrene-3,2'-[1,4]oxazinane]-6',17(2H)-dione (25.6-87.3% inhibition at 0.0001-0.001 mM); Rattus norvegicus [Djigoue 2013]
- (3R,5'S,10S,13S)-5'-benzyl-10,13-dimethyltetradecahydro-6'H-spiro[cyclopenta[a]phenanthrene-3,2'-[1,4]oxazinane]-6',17(2H)-dione (18.5-63.2% inhibition at 0.0001-0.001 mM); Rattus norvegicus [Djigoue 2013]
- (3R,5S,5'R,8R,9S,10S,13S,14S)-10,13-dimethyl-5'-(3-methylbutyl)tetradecahydro-6'H-spiro[cyclopenta[a]phenanthrene-3,2'-[1,4]oxazinane]-6',17(2H)-dione; Homo sapiens [Djigoue 2015]
- (3R,5S,5'R,8R,9S,10S,13S,14S)-10,13-dimethyl-5'-phenoxytetradecahydro-6'H-spiro[cyclopenta[a]phenanthrene-3,2'-[1,4]oxazinane]-6',17(2H)-dione; Homo sapiens [Djigoue 2015]
- (3R,5S,5'R,8R,9S,10S,13S,14S)-4'-benzyl-10,13-dimethyl-5'-(2-methylpropyl)tetradecahydro-6'H-spiro[cyclopenta[a]phenanthrene-3,2'-[1,4]oxazinane]-6',17(2H)-dione; Homo sapiens [Djigoue 2015]
- (3R,5S,5'R,8R,9S,10S,13S,14S)-4'-benzyl-10,13-dimethyl-5'-phenoxytetradecahydro-6'H-spiro[cyclopenta[a]phenanthrene-3,2'-[1,4]oxazinane]-6',17(2H)-dione; Homo sapiens [Djigoue 2015]
- (3R,5S,5'S,8R,9S,10S,13S,14S)-10,13-dimethyl-5'-(3-methylbutyl)tetradecahydro-6'H-spiro[cyclopenta[a]phenanthrene-3,2'-[1,4]oxazinane]-6',17(2H)-dione; Homo sapiens [Djigoue 2015]
- (3R,5S,5'S,8R,9S,10S,13S,14S)-10,13-dimethyl-5'-phenoxytetradecahydro-6'H-spiro[cyclopenta[a]phenanthrene-3,2'-[1,4]oxazinane]-6',17(2H)-dione; Homo sapiens [Djigoue 2015]
- (3R,5S,5'S,8R,9S,10S,13S,14S)-4'-benzyl-10,13-dimethyl-5'-phenoxytetradecahydro-6'H-spiro[cyclopenta[a]phenanthrene-3,2'-[1,4]oxazinane]-6',17(2H)-dione; Homo sapiens [Djigoue 2015]
- (3R,5S,8R,9S,10S,13S,14S)-10,13-dimethyl-4'-(2-phenylethyl)tetradecahydro-6'H-spiro[cyclopenta[a]phenanthrene-3,2'-[1,4]oxazinane]-6',17(2H)-dione; Homo sapiens [Djigoue 2015]
- (3R,5S,8R,9S,10S,13S,14S)-10,13-dimethyl-4'-(3-phenylpropyl)tetradecahydro-6'H-spiro[cyclopenta[a]phenanthrene-3,2'-[1,4]oxazinane]-6',17(2H)-dione; Homo sapiens [Djigoue 2015]
- (3R,5S,8R,9S,10S,13S,14S)-10,13-dimethyl-4'-(4-phenylbutyl)tetradecahydro-6'H-spiro[cyclopenta[a]phenanthrene-3,2'-[1,4]oxazinane]-6',17(2H)-dione; Homo sapiens [Djigoue 2015]
- (3R,5S,8R,9S,10S,13S,14S)-10,13-dimethyl-4'-(prop-2-en-1-yl)tetradecahydro-6'H-spiro[cyclopenta[a]phenanthrene-3,2'-[1,4]oxazinane]-6',17(2H)-dione; Homo sapiens [Djigoue 2015]
- (3R,5S,8R,9S,10S,13S,14S)-10,13-dimethyl-4'-(prop-2-yn-1-yl)tetradecahydro-6'H-spiro[cyclopenta[a]phenanthrene-3,2'-[1,4]oxazinane]-6',17(2H)-dione; Homo sapiens [Djigoue 2015]
- (3R,5S,8R,9S,10S,13S,14S)-10,13-dimethyl-4'-[(4-phenoxyphenyl)methyl]tetradecahydro-6'H-spiro[cyclopenta[a]phenanthrene-3,2'-[1,4]oxazinane]-6',17(2H)-dione; Homo sapiens [Djigoue 2015]
- (3R,5S,8R,9S,10S,13S,14S)-10,13-dimethyl-4'-[(5-phenoxy-1H-1,2,3-triazol-1-yl)methyl]tetradecahydro-6'H-spiro[cyclopenta[a]phenanthrene-3,2'-[1,4]oxazinane]-6',17(2H)-dione; Homo sapiens [Djigoue 2015]
- (3R,5S,8R,9S,10S,13S,14S)-10,13-dimethyl-4'-[(naphthalen-1-yl)methyl]tetradecahydro-6'H-spiro[cyclopenta[a]phenanthrene-3,2'-[1,4]oxazinane]-6',17(2H)-dione; Homo sapiens [Djigoue 2015]
- (3R,5S,8R,9S,10S,13S,14S)-10,13-dimethyl-4'-[(naphthalen-2-yl)methyl]tetradecahydro-6'H-spiro[cyclopenta[a]phenanthrene-3,2'-[1,4]oxazinane]-6',17(2H)-dione; Homo sapiens [Djigoue 2015]
- (3R,5S,8R,9S,10S,13S,14S)-10,13-dimethyl-4'-[2-[4-(trifluoromethyl)phenyl]ethyl]tetradecahydro-6'H-spiro[cyclopenta[a]phenanthrene-3,2'-[1,4]oxazinane]-6',17(2H)-dione; Homo sapiens [Djigoue 2015]
- (3R,5S,8R,9S,10S,13S,14S)-10,13-dimethyl-4'-[4-(trifluoromethyl)benzene-1-sulfonyl]tetradecahydro-6'H-spiro[cyclopenta[a]phenanthrene-3,2'-[1,4]oxazinane]-6',17(2H)-dione; Homo sapiens [Djigoue 2015]
- (3R,5S,8R,9S,10S,13S,14S)-10,13-dimethyl-4'-[4-(trifluoromethyl)benzoyl]tetradecahydro-6'H-spiro[cyclopenta[a]phenanthrene-3,2'-[1,4]oxazinane]-6',17(2H)-dione; Homo sapiens [Djigoue 2015]
- (3R,5S,8R,9S,10S,13S,14S)-10,13-dimethyl-4'-[[2-(trifluoromethyl)phenyl]methyl]tetradecahydro-6'H-spiro[cyclopenta[a]phenanthrene-3,2'-[1,4]oxazinane]-6',17(2H)-dione; Homo sapiens [Djigoue 2015]
- (3R,5S,8R,9S,10S,13S,14S)-10,13-dimethyl-4'-[[3'-(trifluoromethyl)[1,1'-biphenyl]-4-yl]methyl]tetradecahydro-6'H-spiro[cyclopenta[a]phenanthrene-3,2'-[1,4]oxazinane]-6',17(2H)-dione; Homo sapiens [Djigoue 2015]
- (3R,5S,8R,9S,10S,13S,14S)-10,13-dimethyl-4'-[[3-(trifluoromethyl)phenyl]methyl]tetradecahydro-6'H-spiro[cyclopenta[a]phenanthrene-3,2'-[1,4]oxazinane]-6',17(2H)-dione; Homo sapiens [Djigoue 2015]
- (3R,5S,8R,9S,10S,13S,14S)-10,13-dimethyl-4'-[[4-(trifluoromethoxy)phenyl]methyl]tetradecahydro-6'H-spiro[cyclopenta[a]phenanthrene-3,2'-[1,4]oxazinane]-6',17(2H)-dione; Homo sapiens [Djigoue 2015]
- (3R,5S,8R,9S,10S,13S,14S)-10,13-dimethyl-4'-[[4-(trifluoromethyl)phenyl]methyl]tetradecahydro-6'H-spiro[cyclopenta[a]phenanthrene-3,2'-[1,4]oxazinane]-6',17(2H)-dione; Homo sapiens [Djigoue 2015]
- (3R,5S,8R,9S,10S,13S,14S)-10,13-dimethyltetradecahydro-6'H-spiro[cyclopenta[a]phenanthrene-3,2'-[1,4]oxazinane]-6',17(2H)-dione; Homo sapiens [Djigoue 2015]
- (3R,5S,8R,9S,10S,13S,14S)-3'-benzyl-10,13-dimethyltetradecahydro-2'H-spiro[cyclopenta[a]phenanthrene-3,5'-[1,3]oxazolidine]-2',17(2H)-dione (strong inhibition of isoform 17beta-HSD3 overexpressed in HEK-293 cells. 44% inhibition at 0.1 microM in homogenized cells); Homo sapiens [Maltais 2011]
- (3R,5S,8R,9S,10S,13S,14S)-4'-[(4-bromophenyl)methyl]-10,13-dimethyltetradecahydro-6'H-spiro[cyclopenta[a]phenanthrene-3,2'-[1,4]oxazinane]-6',17(2H)-dione; Homo sapiens [Djigoue 2015]
- (3R,5S,8R,9S,10S,13S,14S)-4'-[([1,1'-biphenyl]-4-yl)methyl]-10,13-dimethyltetradecahydro-6'H-spiro[cyclopenta[a]phenanthrene-3,2'-[1,4]oxazinane]-6',17(2H)-dione; Homo sapiens [Djigoue 2015]
- (3R,5S,8R,9S,10S,13S,14S)-4'-[[2,4-bis(trifluoromethyl)phenyl]methyl]-10,13-dimethyltetradecahydro-6'H-spiro[cyclopenta[a]phenanthrene-3,2'-[1,4]oxazinane]-6',17(2H)-dione; Homo sapiens [Djigoue 2015]
- (3R,5S,8R,9S,10S,13S,14S)-4'-[[3,5-bis(trifluoromethyl)phenyl]methyl]-10,13-dimethyltetradecahydro-6'H-spiro[cyclopenta[a]phenanthrene-3,2'-[1,4]oxazinane]-6',17(2H)-dione; Homo sapiens [Djigoue 2015]
- (3R,5S,8R,9S,10S,13S,14S)-4'-benzyl-10,13-dimethyltetradecahydro-6'H-spiro[cyclopenta[a]phenanthrene-3,2'-[1,4]oxazinane]-6',17(2H)-dione; Homo sapiens [Djigoue 2015]
- (3S)-3,4-dibenzyl-1-oxa-4-azaspiro[5.5]undecan-2-one; Homo sapiens [Djigoue 2015]
- (3S)-3,4-dibenzyl-1-oxa-4-azaspiro[5.5]undecan-2-one (47.3-92.1% inhibition at 0.0001-0.001 mM); Rattus norvegicus [Djigoue 2013]
- (3S)-3-benzyl-1-oxa-4-azaspiro[5.5]undecan-2-one; Homo sapiens [Djigoue 2015]
- (3S)-3-benzyl-1-oxa-4-azaspiro[5.5]undecan-2-one (24.2-24.3% inhibition at 0.0001-0.001 mM); Rattus norvegicus [Djigoue 2013]
- (3S)-3-benzyl-4-(prop-2-yn-1-yl)-1-oxa-4-azaspiro[5.5]undecan-2-one; Homo sapiens [Djigoue 2015]
- (3S)-3-benzyl-4-[(1-benzyl-1H-1,2,3-triazol-4-yl)methyl]-1-oxa-4-azaspiro[5.5]undecan-2-one; Homo sapiens [Djigoue 2015]
- (5-methyl-1H-indol-2-yl)(4-propylpiperidin-1-yl)methanone (crystal structure analysis of enzyme-inhibitor complex); Homo sapiens [Amano 2015]
- (5alpha)-3-hydroxyandrostan-17-one; Homo sapiens [Djigoue 2015]
- (RS)-3(2,3,3-triphenyl-prop-2-enoxycarbonyl)-3(prop-2-ynyl)pyrrolidine-2,5-dione (IC50: 0.0091 mM, reduction of androstenedione); Homo sapiens [Poirier 2003]

References:
[Hara 1987] Hara, A.; Nakayama, T.; Nakagawa, M.; Inoue, Y.; Tanabe, H.; Sawada, H. Kinetic and stereochemical studies on reaction mechanism of mouse liver 17beta-hydroxysteroid dehydrogenases (1987), J. Biochem., 102, 1585-1592.
[Villee 1960] Villee, C.A.; Spencer, J.M. Some properties of the pyridine nucleotide-specific 17beta-hydroxy steroid dehydrogenases of guinea pig liver (1960), J. Biol. Chem., 235, 3615-3619.
[Andersson 1996] Andersson, S.; Geissler, W.M.; Wu, L.; Davis, D.L.; Grumbach, M.M.; New, M.I.; Schwarz, H.P.; Blethen, S.L.; Mendoca.B.B.; Bloise, W.; Witchel, S.F.; Cutler, G.B.; Griffin, J.E.; Wilson, J.D.; Russell, D.W. Molecular genetics and pathophysiology of 17beta-hydroxysteroid dehydrogenase 3 deficiency (1996), J. Clin. Endocrinol., 81, 130-136.
[Baker 1995] Baker, M.E. Unusual evolution of 11beta- and 17beta-hydroxysteroid dehydrogenases (1995), BioEssays, 18, 63-70.
[Geissler 1994] Geissler, W.M.; Davis, D.L.; Wu, L.; Bradshaw, K.D.; Patel, S.; Mendoca, B.B.; Elliston, K.O.; Wilson, J.D.; Russell, D.W.; Andersson, S. Male pseudohermaphroditism caused by mutations of testicular 17beta-hydroxysteroid dehydrogenase 3 (1994), Nature Genet., 7, 34-39.
[Inano 1986] Inano, H.; Tamaoki, B. Testicular 17beta-hydroxysteroid dehydrogenas: molecular properties and reaction mechanism (1986), Steroids, 48, 1-26.
[Hara 1985] Hara, A.; Hayashibara, M.; Nakayama, T.; Hasabe, K.; Usui, s.; Sawada, H. Guinea-pig liver testosterone 17beta-dehydrogenase (NADP+) and aldehyde reductase exhibit benzene dihydrodiol dehydrogenase activity (1985), Biochem. J., 225, 177-181.
[Inano 1980] Inano, H.; Tamaoki, B.; Hamana, K.; Nakagawa, H. Amino acid composition and immunochemical properties of porcine testicular 17beta-hydroxysteroid dehydrogenase (1980), J. Steroid Biochem., 13, 287-295.
[Kageura 1977] Kageura, E.; Toki, S. Purification and properties of a new testosterone 17beta-dehydrogenase (NADP+) from guinea-pig liver (1977), Biochem. J., 163, 401-407.
[Inano 1975] Inano, H.; Tamaoki, B. Relationship between steroids and pyridine nucleotides in the oxido-reduction catalyzed by the 17beta-hydroxysteroid dehydrogenase purified from the porcine testicular microsomal fraction (1975), Eur. J. Biochem., 53, 319-326.
[Tamaoki 1975] Tamaoki, B-i.; Inano, H. Testicular 17beta-hydroxysteroid dehydrogenase: its distribution, purification and properties (1975), J. Steroid Biochem., 6, 361-363.
[Inano 1974] Inano, H.; Tamaoki, B. Purificatition and properties of NADP-dependent 17beta-hydroxysteoid dehydrogenase solubilized from porcine-testicular microsomal fraction (1974), Eur. J. Biochem., 44, 13-23.
[Oshima 1973] Oshima, H.; Ochiai, K. On testicular 17beta-hydroxysteroid oxidoreductase product activation of testosterone formation from androstendione in vitro (1973), Biochim. Biophys. Acta, 306, 227-236.
[Endahl 1960] Endahl, G.L.; Kochakian, C.D.; Hamm, D. Separation of a triphosphopyridine nucleotide-specific from a diphosphopyridine nucleotide-specific 17beta-hydroxy-(testosterone)dehydrogenase of guinea-pig liver (1960), J. Biol. Chem., 235, 2792-2796.
[Khan 2004] Khan, N.; Sharma, K.K.; Andersson, S.; Auchus, R.J. Human 17beta-hydroxysteroid dehydrogenases types 1, 2, and 3 catalyze bi-directional equilibrium reactions, rather than unidirectional metabolism, in HEK-293 cells (2004), Arch. Biochem. Biophys., 429, 50-59.
[McKeever 2002] McKeever, B.M.; Hawkins, B.K.; Geissler, W.M.; Wu, L.; Sheridan, R.P.; Mosley, R.T.; Andersson, S. Amino acid substitution of arginine 80 in 17beta-hydroxysteroid dehydrogenase type 3 and its effect on NADPH cofactor binding and oxidation/reduction kinetics (2002), Biochim. Biophys. Acta, 1601, 29-37.
[Poirier 2003] Poirier, D. Inhibitors of 17beta-hydroxysteroid dehydrogenases (2003), Curr. Med. Chem., 10, 453-477.
[le Lain 2002] le Lain, R.; Barrell, K.J.; Saeed, G.S.; Nicholls, P.J.; Simons, C.; Kirby, A.; Smith, H.J. Some coumarins and triphenylethene derivatives as inhibitors of human testes microsomal 17beta-hydroxysteroid dehydrogenase (17beta-HSD type 3): further studies with tamoxifen on the rat testes microsomal enzyme (2002), J. Enzyme Inhib. Med. Chem., 17, 93-100.
[Lota 2006] Lota, R.K.; Dhanani, S.; Owen, C.P.; Ahmed, S. Synthesis, biochemical evaluation and rationalisation of the inhibitory activity of a series of 4-hydroxyphenyl ketones as potential inhibitors of 17beta-hydroxysteroid dehydrogenase type 3 (17beta-HSD3) (2006), Bioorg. Med. Chem. Lett., 16, 4519-4522.
[Tchedam Ngatcha 2005] Tchedam Ngatcha, B.; Luu-The, V.; Labrie, F.; Poirier, D. Androsterone 3alpha-ether-3beta-substituted and androsterone 3beta-substituted derivatives as inhibitors of type 3 17beta-hydroxysteroid dehydrogenase: chemical synthesis and structure-activity relationship (2005), J. Med. Chem., 48, 5257-5268.
[Mindnich 2005] Mindnich, R.; Haller, F.; Halbach, F.; Moeller, G.; Hrabe de Angelis, M.; Adamski, J. Androgen metabolism via 17beta-hydroxysteroid dehydrogenase type 3 in mammalian and non-mammalian vertebrates: comparison of the human and the zebrafish enzyme (2005), J. Mol. Endocrinol., 35, 305-316.
[Brozic 2006] Brozic, P.; Golob, B.; Gomboc, N.; Rizner, T.L.; Gobec, S. Cinnamic acids as new inhibitors of 17beta-hydroxysteroid dehydrogenase type 5 (AKR1C3) (2006), Mol. Cell. Endocrinol., 248, 233-235.
[Moeller 2006] Moeller, G.; Adamski, J. Multifunctionality of human 17beta-hydroxysteroid dehydrogenases (2006), Mol. Cell. Endocrinol., 248, 47-55.
[Parthasarathy 2008] Parthasarathy, C.; Balasubramanian, K. Effects of corticosterone deficiency and its replacement on Leydig cell steroidogenesis (2008), J. Cell. Biochem., 104, 1671-1683.
[Hu 2009] Hu, G.X.; Zhou, H.Y.; Li, X.W.; Chen, B.B.; Xiao, Y.C.; Lian, Q.Q.; Liang, G.; Kim, H.H.; Zheng, Z.Q.; Hardy, D.O.; Ge, R.S. The (+)- and (-)-gossypols potently inhibit both 3beta-hydroxysteroid dehydrogenase and 17beta-hydroxysteroid dehydrogenase 3 in human and rat testes (2009), J. Steroid Biochem. Mol. Biol., 115, 14-19.
[Day 2009] Day, J.M.; Tutill, H.J.; Foster, P.A.; Bailey, H.V.; Heaton, W.B.; Sharland, C.M.; Vicker, N.; Potter, B.V.; Purohit, A.; Reed, M.J. Development of hormone-dependent prostate cancer models for the evaluation of inhibitors of 17beta-hydroxysteroid dehydrogenase type 3 (2009), Mol. Cell. Endocrinol., 301, 251-258.
[Nakamura 2009] Nakamura, Y.; Hornsby, P.; Casson, P.; Morimoto, R.; Satoh, F.; Xing, Y.; Kennedy, M.; Sasano, H.; Rainey, W. Type 5 17ß-hydroxysteroid dehydrogenase (AKR1C3) contributes to testosterone production in the adrenal reticularis (2009), J. Clin. Endocrinol. Metab., 94, 2192-2198.
[Jackson 2012] Jackson, V.J.; Yosaatmadja, Y.; Flanagan, J.U.; Squire, C.J. Structure of AKR1C3 with 3-phenoxybenzoic acid bound (2012), Acta Crystallogr. Sect. F, 68, 409-413.
[Adeniji 2011] Adeniji, A.O.; Twenter, B.M.; Byrns, M.C.; Jin, Y.; Winkler, J.D.; Penning, T.M. Discovery of substituted 3-(phenylamino)benzoic acids as potent and selective inhibitors of type 5 17beta-hydroxysteroid dehydrogenase (AKR1C3) (2011), Bioorg. Med. Chem. Lett., 21, 1464-1468.
[Chen 2012] Chen, M.; Adeniji, A.O.; Twenter, B.M.; Winkler, J.D.; Christianson, D.W.; Penning, T.M. Crystal structures of AKR1C3 containing an N-(aryl)amino-benzoate inhibitor and a bifunctional AKR1C3 inhibitor and androgen receptor antagonist. Therapeutic leads for castrate resistant prostate cancer (2012), Bioorg. Med. Chem. Lett., 22, 3492-3497.
[Harada 2012a] Harada, K.; Kubo, H.; Tanaka, A.; Nishioka, K. Identification of oxazolidinediones and thiazolidinediones as potent 17beta-hydroxysteroid dehydrogenase type 3 inhibitors (2012), Bioorg. Med. Chem. Lett., 22, 504-507.
[Sinreih 2012] Sinreih, M.; Sosic, I.; Beranic, N.; Turk, S.; Adeniji, A.O.; Penning, T.M.; Rizner, T.L.; Gobec, S. N-Benzoyl anthranilic acid derivatives as selective inhibitors of aldo-keto reductase AKR1C3 (2012), Bioorg. Med. Chem. Lett., 22, 5948-5951.
[Maltais 2011] Maltais, R.; Fournier, M.A.; Poirier, D. Development of 3-substituted-androsterone derivatives as potent inhibitors of 17beta-hydroxysteroid dehydrogenase type 3 (2011), Bioorg. Med. Chem., 19, 4652-4668.
[Harada 2012b] Harada, K.; Kubo, H.; Abe, J.; Haneta, M.; Conception, A.; Inoue, S.; Okada, S.; Nishioka, K. Discovery of potent and orally bioavailable 17beta-hydroxysteroid dehydrogenase type 3 inhibitors (2012), Bioorg. Med. Chem., 20, 3242-3254.
[Yuan 2012] Yuan, K.; Zhao, B.; Li, X.W.; Hu, G.X.; Su, Y.; Chu, Y.; Akingbemi, B.T.; Lian, Q.Q.; Ge, R.S. Effects of phthalates on 3beta-hydroxysteroid dehydrogenase and 17beta-hydroxysteroid dehydrogenase 3 activities in human and rat testes (2012), Chem. Biol. Interact., 195, 180-188.
[Matsunaga 2013] Matsunaga, T.; Hojo, A.; Yamane, Y.; Endo, S.; El-Kabbani, O.; Hara, A. Pathophysiological roles of aldo-keto reductases (AKR1C1 and AKR1C3) in development of cisplatin resistance in human colon cancers (2013), Chem. Biol. Interact., 202, 234-242.
[Legeza 2013] Legeza, B.; Balazs, Z.; Nashev, L.G.; Odermatt, A. The microsomal enzyme 17beta-hydroxysteroid dehydrogenase 3 faces the cytoplasm and uses NADPH generated by glucose-6-phosphate dehydrogenase (2013), Endocrinology, 154, 205-213.
[Heinrich 2013] Heinrich, D.M.; Flanagan, J.U.; Jamieson, S.M.; Silva, S.; Rigoreau, L.J.; Trivier, E.; Raynham, T.; Turnbull, A.P.; Denny, W.A. Synthesis and structure-activity relationships for 1-(4-(piperidin-1-ylsulfonyl)phenyl)pyrrolidin-2-ones as novel non-carboxylate inhibitors of the aldo-keto reductase enzyme AKR1C3 (2013), Eur. J. Med. Chem., 62, 738-744.
[Gazvoda 2013] Gazvoda, M.; Beranic, N.; Turk, S.; Burja, B.; Kocevar, M.; Rizner, T.L.; Gobec, S.; Polanc, S. 2,3-diarylpropenoic acids as selective non-steroidal inhibitors of type-5 17?-hydroxysteroid dehydrogenase (AKR1C3) (2013), Eur. J. Med. Chem., 62, 89-97.
[Zakharov 2010] Zakharov, V.; Lin, H.K.; Azzarello, J.; McMeekin, S.; Moore, K.N.; Penning, T.M.; Fung, K.M. Suppressed expression of type 2 3alpha/type 5 17beta-hydroxysteroid dehydrogenase (AKR1C3) in endometrial hyperplasia and carcinoma (2010), Int. J. Clin. Exp. Pathol., 3, 608-617.
[Miller 2012] Miller, V.L.; Lin, H.K.; Murugan, P.; Fan, M.; Penning, T.M.; Brame, L.S.; Yang, Q.; Fung, K.M. Aldo-keto reductase family 1 member C3 (AKR1C3) is expressed in adenocarcinoma and squamous cell carcinoma but not small cell carcinoma (2012), Int. J. Clin. Exp. Pathol., 5, 278-289.
[Brozic 2012] Brozic, P.; Turk, S.; Adeniji, A.O.; Konc, J.; Janezic, D.; Penning, T.M.; Lanisnik Rizner, T.; Gobec, S. Selective inhibitors of aldo-keto reductases AKR1C1 and AKR1C3 discovered by virtual screening of a fragment library (2012), J. Med. Chem., 55, 7417-7424.
[Byrns 2012] Byrns, M.C.; Mindnich, R.; Duan, L.; Penning, T.M. Overexpression of aldo-keto reductase 1C3 (AKR1C3) in LNCaP cells diverts androgen metabolism towards testosterone resulting in resistance to the 5alpha-reductase inhibitor finasteride (2012), J. Steroid Biochem. Mol. Biol., 130, 7-15.
[Latif 2011] Latif, S.A.; Shen, M.; Ge, R.S.; Sottas, C.M.; Hardy, M.P.; Morris, D.J. Role of 11beta-OH-C(19) and C(21) steroids in the coupling of 11beta-HSD1 and 17beta-HSD3 in regulation of testosterone biosynthesis in rat Leydig cells (2011), Steroids, 76, 682-689.
[Amano 2015] Amano, Y.; Yamaguchi, T.; Niimi, T.; Sakashita, H. Structures of complexes of type 5 17beta-hydroxysteroid dehydrogenase with structurally diverse inhibitors: insights into the conformational changes upon inhibitor binding (2015), Acta Crystallogr. Sect. D, 71, 918-927.
[Djigoue 2013] Djigoue, G.B.; Kenmogne, L.C.; Roy, J.; Poirier, D. Synthesis of 3-spiromorpholinone androsterone derivatives as inhibitors of 17beta-hydroxysteroid dehydrogenase type 3 (2013), Bioorg. Med. Chem. Lett., 23, 6360-6362.
[Djigoue 2015] Djigoue, G.B.; Kenmogne, L.C.; Roy, J.; Maltais, R.; Poirier, D. Design, chemical synthesis and biological evaluation of 3-spiromorpholinone/3-spirocarbamate androsterone derivatives as inhibitors of 17beta-hydroxysteroid dehydrogenase type 3 (2015), Bioorg. Med. Chem., 23, 5433-5451.
[Skarydova 2014] Skarydova, L.; Hofman, J.; Chlebek, J.; Havrankova, J.; Kosanova, K.; Skarka, A.; Hostalkova, A.; Plucha, T.; Cahlikova, L.; Wsol, V. Isoquinoline alkaloids as a novel type of AKR1C3 inhibitors (2014), J. Steroid Biochem. Mol. Biol., 143, 250-258.
[Roy 2015] Roy, J.; Fournier, M.A.; Maltais, R.; Kenmogne, L.C.; Poirier, D. Reprint of in vitro and in vivo evaluation of a 3beta-androsterone derivative as inhibitor of 17beta-hydroxysteroid dehydrogenase type 3 (2015), J. Steroid Biochem. Mol. Biol., 153, 170-178.
[Cheng 2020] Cheng, Y.; Yang, Y.; Wu, Y.; Wang, W.; Xiao, L.; Zhang, Y.; Tang, J.; Huang, Y.D.; Zhang, S.; Xiang, Q. The curcumin derivative, H10, suppresses hormone-dependent prostate cancer by inhibiting 17beta-hydroxysteroid dehydrogenase type 3 (2020), Front. Pharmacol., 11, 637 .
[Yazawa 2020] Yazawa, T.; Imamichi, Y.; Uwada, J.; Sekiguchi, T.; Mikami, D.; Kitano, T.; Ida, T.; Sato, T.; Nemoto, T.; Nagata, S.; Islam Khan, M.R.; Takahashi, S.; Ushikubi, F.; Suzuki, N.; Umezawa, A.; Taniguchi, T. Evaluation of 17beta-hydroxysteroid dehydrogenase activity using androgen receptor-mediated transactivation (2020), J. Steroid Biochem. Mol. Biol., 196, 105493 .
[Ning 2017] Ning, X.; Yang, Y.; Deng, H.; Zhang, Q.; Huang, Y.; Su, Z.; Fu, Y.; Xiang, Q.; Zhang, S. Development of 17beta-hydroxysteroid dehydrogenase type 3 as a target in hormone-dependent prostate cancer therapy (2017), Steroids, 121, 10-16 .